Aplf (MGI:MGI:1919353)
GO-CAM causal activity model. Organism: Mus musculus.

Annotated activities:
- Aplf acts causally upstream of or within obsolete positive regulation of DNA ligation [GO_REF:0000008]
- Aplf acts causally upstream of or within regulation of isotype switching [PMID 21211721]
- Aplf acts causally upstream of or within double-strand break repair [PMID 21211721]
Other statements:
- Aplf (located in site of double-strand break) [GO_REF:0000008]